Reaction: NADH + H+ + O2 + trans-3-Hydroxycinnamate <-> NAD+ + H2O + trans-2,3-Dihydroxycinnamate (SABIO-RK)